MNXR105927: Amino Acid-Polyamine-Organocation (APC)

Reaction: L-cysteine [side 1] + L-arginine [side 2] = L-cysteine [side 2] + L-arginine [side 1]
Mass and charge balanced. Transport between compartments.
EC numbers: 2.A.3.8.15

The same reaction in each source database:
- BiGG r2016 (Amino Acid-Polyamine-Organocation (APC)): L-Arginine [cytosol] + L-Cysteine [extracellular] = L-Cysteine [cytosol] + L-Arginine [extracellular]
- Rhea 71071: L-cysteine(out) + L-arginine(in) = L-cysteine(in) + L-arginine(out)
- VMH r2016: L-cysteine [cytosol] + L-arginine [extracellular] => L-cysteine [extracellular] + L-arginine [cytosol]
